Laryngeal cancer
Organism: Homo sapiens
Source: CPAD, cancer

Members (7):
- AURKA, CCL20, CCR6, IL6, NOB1, PTPN11, SOX2